MNXR144095: RXN-8937.c

Reaction: S-adenosyl-L-homocysteine + H(+) + (-)-sativan = S-adenosyl-L-methionine + (+)-vestitol
Mass and charge balanced.
Compounds:
- S-adenosyl-L-homocysteine (MNXM1102167; chebi:57856), C14H20N6O5S, charge 0, SMILES NC1=NC=NC2=C1N=CN2[C@@H]1O[C@H](CSCC[C@H]([NH3+])C(=O)[O-])[C@@H](O)[C@H]1O
- H(+) (MNXM1; mnx:PROTON), H, charge 1, SMILES [H+]
- (-)-sativan (MNXM728123; metacycM:CPD-9367), C17H18O4, charge 0, SMILES COC1=CC=C([C@H]2COC3=CC(O)=CC=C3C2)C(OC)=C1
- S-adenosyl-L-methionine (MNXM1363767; chebi:59789), C15H23N6O5S, charge 1, SMILES C[S+](CC[C@H]([NH3+])C(=O)[O-])C[C@H]1O[C@@H](N2C=NC3=C2N=CN=C3N)[C@H](O)[C@@H]1O
- (+)-vestitol (MNXM739703; chebi:9971), C16H16O4, charge 0, SMILES COC1=CC(O)=C([C@H]2COC3=CC(O)=CC=C3C2)C=C1
EC numbers: 2.1.1; 2.1.1.-

The same reaction in each source database:
- MetaCyc RXN-8937: S-adenosyl-L-methionine + (-)-vestitol => H+ + (-)-sativan + S-adenosyl-L-homocysteine
- ModelSEED rxn25243 (RXN-8937.c): S-Adenosyl-L-methionine + Vestitol = S-Adenosyl-homocysteine + H+ + (-)-Sativan
